# Trospium chloride (JAN/USP/INN)
KEGG drug D01103
Also called: Spasmex (TN); Spasmoplex (TN)

Properties:
- Formula: C25H30NO3. Cl
- Exact mass: 427.1914
- Mol weight: 427.96

Efficacy:
- Overactive bladder agent, Muscarinic acetylcholine receptor antagonist

Targets:
- CHRM2
- CHRM3

Pathways of the targets:
- cAMP signaling pathway (hsa04024)
- Neuroactive ligand-receptor interaction (hsa04080)
- Cholinergic synapse (hsa04725)

Class:
- Neuropsychiatric agent
- DG01491  Muscarinic cholinergic receptor antagonist

Classification:
- Anatomical Therapeutic Chemical (ATC) classification > G GENITO URINARY SYSTEM AND SEX HORMONES > G04 UROLOGICALS > G04B UROLOGICALS > G04BD Drugs for urinary frequency and incontinence > G04BD09 Trospium
- USP drug classification > Genitourinary Agents > Antispasmodics, Urinary > Cholinergic Muscarinic Antagonists > Trospium Chloride
- Drug groups > Neuropsychiatric agent > DG01491  Muscarinic cholinergic receptor antagonist
- Target-based classification of drugs > G Protein-coupled receptors > Rhodopsin family > Acetylcholine (muscarinic) > CHRM2
- Target-based classification of drugs > G Protein-coupled receptors > Rhodopsin family > Acetylcholine (muscarinic) > CHRM3
- New drug approvals in the USA [br08319.html] > New molecular entities and new therapeutic biological products
- New drug approvals in the USA, Europe and Japan [br08328.html] > Approval dates by FDA, EMA and PMDA

Comment:
- Treatment of urinary incontinence
- ATC code: G04BD09
- Product: D01103<US>
- Product (mixture): D12968<US>

Cross-references:
- CAS: 10405-02-4
- PubChem: 7848166
- ChEBI: 32270
- LigandBox: D01103
- J-GLOBAL: J252.925D
